Vitamin D metabolism
Vitamin D, Calcium, Parathyroid Hormone, and Sex Steroids in Bone Health and Effects of Aging. Hitesh Kumar Bhattarai, et al. J Osteoporos. 2020;2020:9324505. PMC7317615, Figure 2

Vitamin D metabolism. The production of vitamin D starts from 7-dehydrocholesterol, which is found in abundance in the skin. It can be formed from internal synthesis pathway of cholesterol formation from acetyl CoA. In the pathway, it is formed before cholesterol. It can also be obtained from diet such as milk. 7-Dehydrocholesterol is converted to previtamin D3 by breaking one of the rings using sunlight. Previtamin D3 isomerizes to form cholecalciferol (or vitamin D3), which is hydroxylated using CYP2R1 enzyme in the liver to form 25(OH)D3 (or calcidiol). Vitamin D3 can also be obtained from diet fortified with dairy products or fatty fish. Calcidiol can be converted to 24,25(OH)2D3 by P450cc24 and excreted. From the liver, calcidiol is bound to vitamin D binding protein (DBP) and transported to kidneys where it is converted to 1,25(OH)2D3 (or calcitriol) by the enzyme CYP27B1. Calcitriol is the active form of vitamin D. Its role will be described in . Excess calcitriol is converted to 1,24,25(OH)3D3 by CYP24A1 and excreted.

Possible Homo sapiens genes, matched automatically to the figure's text: SH3PXD2A, DBP
